Carbamazepine + NADPH + H+ + Oxygen <=> Carbamazepine-10,11-epoxide + NADP+ + H2O
KEGG reaction R08312

Equation:
Carbamazepine + NADPH + H+ + Oxygen <=> Carbamazepine-10,11-epoxide + NADP+ + H2O

Compounds:
  H2O (C00001, H2O)
  NADPH (C00005, C21H30N7O17P3)
  NADP+ (C00006, C21H29N7O17P3)
  Oxygen (C00007, O2)
  H+ (C00080, H)
  Carbamazepine (C06868, C15H12N2O)
  Carbamazepine-10,11-epoxide (C07496, C15H12N2O2)

Substrate-product pairs:
  NADPH / NADP+ (RC00001)
  Carbamazepine / Carbamazepine-10,11-epoxide (RC02228)

Pathways:
  Drug metabolism - cytochrome P450 (map00982)

Enzymes:
  unspecific monooxygenase (EC 1.14.14.1)
  (EC 1.14.14.-)

Orthologs:
  cytochrome P450 family 3 subfamily A4 (CYP3A4, K17689): human CYP3A4
  cytochrome P450 family 2 subfamily C8 (CYP2C8, K17718): human CYP2C8

Comment:
  CYP3A4, CYP2C8
